A biochemical reaction

[Equation]
CTP + 1,2-Diacyl-sn-glycerol <=> CDP + Phosphatidate

[Compounds]
CTP (C00063, C9H16N3O14P3)
CDP (C00112, C9H15N3O11P2)
Phosphatidate (C00416, C5H7O8PR2)
1,2-Diacyl-sn-glycerol (C00641, C5H6O5R2)

[Substrate-product pairs]
CTP / CDP (RC00002)
Phosphatidate / 1,2-Diacyl-sn-glycerol (RC00017)

[Pathways]
Glycerophospholipid metabolism (map00564)
Metabolic pathways (map01100)
Biosynthesis of secondary metabolites (map01110)

This reaction is CTP:1,2-diacyl-sn-glycerol 3-phosphotransferase.
KEGG reaction R09944

[Enzymes]
diacylglycerol kinase (CTP) (EC 2.7.1.174)

[Orthologs]
diacylglycerol kinase (CTP) (DGK1, K16368): budding yeast DGK1

[Cross-references]
RHEA: 25951
